(R)-mevalonate biosynthesis in Shinella zoogloeoides (Crabtreella saccharophila)

Class: Metabolic intermediate biosynthesis

Sub-pathway: (R)-mevalonate from acetyl-CoA
Step 1 of 3: Acetyl-CoA acetyltransferase, gene phaA, UniProt P07097, EC 2.3.1.9
  2 acetyl-CoA = acetoacetyl-CoA + CoA [RHEA:21036]
  Location: Cytoplasm
